Pcdhga9 (MGI:MGI:1935226)
Organism: Mus musculus
Type: Gene Ontology causal activity model

Other statements:
- Pcdhga9 (located in membrane) [direct assay: PMID 15347688]